Indoles
organism not stated, Comparative Toxicogenomics Database, MeSH D007211

Interactions in context:
- CYP1A2 protein results in increased glutathionylation of Indoles (PMID 22429462)
- CYP2C19 protein results in increased glutathionylation of Indoles (PMID 22429462)
- CYP2C8 protein results in increased glutathionylation of Indoles (PMID 22429462)
- CYP3A4 protein results in increased glutathionylation of Indoles (PMID 22429462)
